Glycan: (Gal)2 (L4-en-thrHexA)1 (Xyl)1 (Ser)1
KEGG glycan G10955

Properties:
Mass: 630.5 (Ser)
Composition: (Gal)2 (L4-en-thrHexA)1 (Xyl)1 (Ser)1

Cross-references:
CCSD
GlyTouCan: G50375FS
JCGGDB: JCGG-STR015386
